Organism: Phaeodactylum tricornutum (strain CCAP 1055/1)

Member: Acyl carrier protein, gene acpP, UniProt A0T0F8
  Location: Plastid, chloroplast
  Function: Carrier of the growing fatty acid chain in fatty acid biosynthesis.
  Evidence for the pathway: by sequence model

Pathway: fatty acid biosynthesis (lipid metabolism) in Phaeodactylum tricornutum (strain CCAP 1055/1).
